Organism: Bacillus subtilis 168
Source: SubtiWiki

Genes in order:
1. ywoB (BSU_36500): unknown
2. ywoC (BSU_36490): unknown
3. ywoD (BSU_36480): unknown

Sigma factor: sigA
Repressed by: ytrA

Operon: ywoB to ywoD operon
